Aromatic Acid Breakdown in Escherichia coli LF82
Subsystem of iLF82_1304, a genome-scale metabolic model of Escherichia coli LF82. It holds 1 reaction and 4 genes.

1. Phenylacetic acid transport via outer membrane porin
   Phenylacetic acid [extracellular space] <=> Phenylacetic acid [periplasm]
   Genes: phoE or ompF or ompN or ompC
   MetaNetX MNXR102320